Ortholog: thiocyanate hydrolase subunit alpha
KEGG ortholog K20760
Symbol: scnA
EC: 3.5.5.8

Functional classification:
* KEGG Orthology (KO) > Not Included in Pathway or Brite > Unclassified: metabolism > Enzymes with EC numbers
* Enzymes > 3. Hydrolases > 3.5  Acting on carbon-nitrogen bonds, other than peptide bonds > 3.5.5  In nitriles > 3.5.5.8  thiocyanate hydrolase

Cross-references:
* GO: 0018760

References:
* Katayama Y et al. Cloning of genes coding for the three subunits of thiocyanate hydrolase of Thiobacillus thioparus THI 115 and their evolutionary relationships to nitrile hydratase. J Bacteriol 180:2583-9 (1998) PMID:9573140
